MNXR169290: reaction in the MetaNetX namespace

Reaction: AH2 (MNXM1105763) + (5Z,8Z,11Z,14Z,17Z)-eicosapentaenoate (MNXM727959) + O2 (MNXM735438) = A (MNXM35) + (18R)-hydroxy-(5Z,8Z,11Z,14Z,16E)-eicosapentaenoate (MNXM730433) + H2O (WATER)
Not balanced or not checked.
Compounds:
- AH2 (MNXM1105763; chebi:17499), H4*, charge 0, SMILES [H][*]([H])([H])[H]
- (5Z,8Z,11Z,14Z,17Z)-eicosapentaenoate (MNXM727959; chebi:58562), C20H29O2, charge -1, SMILES CC/C=C\C/C=C\C/C=C\C/C=C\C/C=C\CCCC(=O)[O-]
- O2 (MNXM735438; chebi:15379), O2, charge 0, SMILES O=O
- A (MNXM35; chebi:13193), H4*, charge 0, SMILES [H][*]([H])([H])[H]
- (18R)-hydroxy-(5Z,8Z,11Z,14Z,16E)-eicosapentaenoate (MNXM730433; chebi:90818), C20H29O3, charge -1, SMILES CC[C@@H](O)/C=C/C=C\C/C=C\C/C=C\C/C=C\CCCC(=O)[O-]
- H2O (WATER; mnx:WATER), H2O, charge 0, SMILES [H]O[H]

The same reaction in each source database:
- Rhea 48836: (5Z,8Z,11Z,14Z,17Z)-eicosapentaenoate + AH2 + O2 = (18R)-hydroxy-(5Z,8Z,11Z,14Z,16E)-eicosapentaenoate + A + H2O
